LRFN2: pathway-derived functional interactions
Reactome functional interaction network. Organism: Homo sapiens.

LRFN2 is functionally linked, without direction, to [same complex, shared input] DLG1, DLG3, DLG4, GRIN1, GRIN2A, GRIN2B, GRIN2C, GRIN2D, RTN3.